Target: histone deacetylase 3
Class: enzyme
Family: Histone deacetylases (HDACs)
Genes: human HDAC3; mouse Hdac3; rat Hdac3

Ligands:
1. Approved drug: belinostat (inhibitor, inhibition, non-selective; pEC50 7.5; human; PMID 17868033)
2. Approved drug: belinostat (inhibitor, inhibition, non-selective; pKi 8.8; human; PMID 20139990)
3. Approved drug: entinostat (inhibitor, inhibition; pKi 6.4; human; PMID 20139990)
4. Approved drug: entinostat (inhibitor, inhibition; pEC50 5.6; human; PMID 17868033)
5. Approved drug: givinostat (inhibitor, inhibition, non-selective; pEC50 7.7; human; PMID 17868033)
6. Approved drug: givinostat (inhibitor, inhibition, non-selective; pKi 8.5; human; PMID 20139990)
7. Approved drug: panobinostat (inhibitor, inhibition; pEC50 8.4; human; PMID 17868033)
8. Approved drug: romidepsin (inhibitor, inhibition; pKi 9.8; human; PMID 20139990)
9. Approved drug: vorinostat (inhibitor, inhibition; pKi 8.3; human; PMID 20139990)
10. ACY-738 (inhibitor, inhibition; pIC50 6.7; human; PMID 23954848)
11. BML-281 (inhibitor, inhibition, selective; pIC50 8.7; human; PMID 18642892)
12. CHR-3996 (inhibitor, inhibition; pIC50 8.1; human; PMID 21080647)
13. CUDC-101 (inhibitor, inhibition, non-selective; pIC50 8.0; human; PMID 20143778)
14. KA1010 (inhibitor, inhibition; pIC50 6.2; human; PMID 27222932)
15. RGFP109 (inhibitor, inhibition, selective; pKi 8.3; human; PMID 20098685)
16. RGFP966 (inhibitor, inhibition, selective; pIC50 7.1; human; PMID 23297220)
17. abexinostat (inhibitor, inhibition; pIC50 8.1; human; PMID 16731764)
18. apicidin (inhibitor, inhibition; pKi 9.6; human; PMID 20139990)
19. apicidin (inhibitor, inhibition; pEC50 7.4; human; PMID 17868033)
20. apicidin (inhibitor, inhibition, non-selective; pEC50 7.5; human; PMID 17868033)
21. butyric acid (inhibitor, inhibition; pIC50 5.1; human; PMID 21874153)
22. citarinostat (inhibitor, inhibition; pIC50 7.3; human; PMID 27926524)
23. compound 11 [PMID: 41150938] (inhibitor, inhibition; pIC50 6.7; human; PMID 41150938)
24. compound 23f [Zhang et al., 2025] (inhibitor, inhibition; pIC50 6.8; human)
25. compound 30 [PMID: 37057760] (inhibitor, inhibition; pIC50 7.1; human; PMID 37057760)
26. dacinostat (inhibitor, inhibition, non-selective; pKi 8.4; human; PMID 20139990)
27. domatinostat (inhibitor, inhibition; pIC50 6.9; human; PMID 32163814)
28. droxinostat (inhibitor, inhibition, selective; pIC50 4.8; human; PMID 20053768)
29. fimepinostat (inhibitor, inhibition; pIC50 8.7; human; PMID 22693356)
30. inhibitor M9 [PMID: 38236416] (inhibitor, inhibition; pIC50 7.3; human; PMID 38236416)
31. martinostat (inhibitor, inhibition; pIC50 9.2; human; PMID 25203558)
32. mocetinostat (inhibitor, inhibition; pKi 6.6; human; PMID 20139990)
33. pracinostat (inhibitor, inhibition, non-selective; pIC50 7.4; human; PMID 20197387)
34. quisinostat (inhibitor, inhibition; pIC50 8.3; human; PMID 19861438)
35. resminostat (inhibitor, inhibition, selective; pIC50 7.3; human; PMID 20201941)
36. ricolinostat (inhibitor, inhibition; pIC50 7.3; human; PMID 22262760)
37. scriptaid (inhibitor, inhibition; pKi 8.4; human; PMID 20139990)
38. suprastat (inhibitor, inhibition; pIC50 6.4; human; PMID 32815366)
39. tacedinaline (inhibitor, inhibition; pKi 6.3; human; PMID 20139990)
40. trichostatin A (inhibitor, inhibition; pKi 9.3; human; PMID 20139990)